gefH
Dictyostelium discoideum, Gene Ontology annotations (dictyBase)

Regulator gene: DDB_G0276963, Ras guanine nucleotide exchange factor

Activated targets (1):
- pkbA (P54644), AKT family protein kinase: target of protein kinase activator activity, direct assay, PMID 20493808

Targets with no stated sign (1):
- rasC (P32253), Ras GTPase: target of guanyl-nucleotide exchange factor activity, mutant phenotype, PMID 20493808
